Pathway: selenocysteinyl-tRNA(Sec) biosynthesis
Organism: Neisseria meningitidis serogroup B (strain ATCC BAA-335 / MC58)

Class: Aminoacyl-tRNA biosynthesis

Sub-pathway: L-seryl-tRNA(Sec) from L-serine and tRNA(Sec)
Step 1 of 1: Serine--tRNA ligase, gene serS (NMB1684), UniProt Q9JY95, EC 6.1.1.11
  tRNA(Ser) + L-serine + ATP = L-seryl-tRNA(Ser) + AMP + diphosphate + H(+) [RHEA:12292]
  tRNA(Sec) + L-serine + ATP = L-seryl-tRNA(Sec) + AMP + diphosphate + H(+) [RHEA:42580]
  Location: Cytoplasm
  Evidence for the pathway: by sequence model
